General metabolism and elemental sulfur-mediated cellular responses in Palaeococcus pacificus DY20341T
Metabolic Adaptation to Sulfur of Hyperthermophilic Palaeococcus pacificus DY20341T from Deep-Sea Hydrothermal Sediments. Xiang Zeng, et al. Int J Mol Sci. 2020 Jan;21(1):368. PMC6981617, F2

General metabolism and elemental sulfur-mediated cellular responses in Palaeococcus pacificus DY20341T. ↑: Upregulated genes; ↓: downregulated genes in the culture with S0. A: Modified Embden–Meyerhof glycolytic pathway; B: pyruvate degradation; C: pentose phosphate synthesis; D: pseudo-tricarboxylic acid cycle; E: amino acid degradation; F: sulfur metabolism and formation of proton motive force coupled with ATP generation. Abbreviations: POR: pyruvate:ferredoxin oxidoreductase; VOR: 2-ketoisovalerate:ferredoxin oxidoreductase; IOR: indolepyruvate:ferredoxin oxidoreductase; KGOR: 2-ketoglutarate:ferredoxin oxidoreductase; SCS: succinyl-CoA synthetase; ACS: acetyl-CoA synthetase; AOR: aldehyde:ferredoxin oxidoreductases; GLK: ADP-dependent glucokinase; PGI: phosphoglucose isomerase; GPI: glucose-6-phosphate isomerase; PFK: ADP-dependent phosphofructokinase; FBA: fructose-1,6-bisphosphate aldolase; GAPOR: glyceraldehyde-3-phosphate:ferredoxin oxidoreductase; GAPN: non-phosphorylating glyceraldehyde-3-phosphatedehydrogenase; PGM: phosphoglycerate mutase; PYK: pyruvate kinase; PGK: 3-phosphoglycerate kinase; GAPDH: glyceraldehyde-3-phosphate dehydrogenase; FBP: fructose-1,6-bisphos-phatase; FDH: formate dehydrogenase; Fd(ox), oxidized ferredoxin; Fd(red), reduced ferredoxin; Nsr: NADPH:S0 oxidoreductase; NPSOR: pyridine nucleotide-disulfide oxidoreductase; SipA, NBP35, Cmo, CobQ: iron–sulfur cluster-containing proteins; MBH: membrane-bound proton-reducing H2-evolving hydrogenase complexes; MBX: membrane-bound NADP-reducing hydrogenase; SH: cytoplasmic (Ni–Fe) hydrogenases; HYP: hydrogenase maturation proteins; SurR, TrmB: transcriptional regulators.

Automatic matches of the figure's words to Homo sapiens gene names (unchecked): CAT, APRT, POR, CA1, PGP, WNK3, FES, SHE, TDH, 100187907
